2,4,5,2',4',5'-hexachlorobiphenyl
Oryctolagus cuniculus, Comparative Toxicogenomics Database, MeSH C014024

Interactions in context:
- [2,4,4'-trichlorobiphenyl co-treated with 2,4,5,2',5'-pentachlorobiphenyl co-treated with 2,3',4,4',5-pentachlorobiphenyl co-treated with 2,2',3',4,4',5-hexachlorobiphenyl co-treated with 2,4,5,2',4',5'-hexachlorobiphenyl co-treated with PCB 180] results in increased expression of CYP1A1 mRNA (PMID 15808785)
- [2,4,4'-trichlorobiphenyl co-treated with 2,4,5,2',5'-pentachlorobiphenyl co-treated with 2,3',4,4',5-pentachlorobiphenyl co-treated with 2,2',3',4,4',5-hexachlorobiphenyl co-treated with 2,4,5,2',4',5'-hexachlorobiphenyl co-treated with PCB 180] results in increased expression of CYP1B1 mRNA (PMID 15808785)
- [2,4,4'-trichlorobiphenyl co-treated with 2,4,5,2',5'-pentachlorobiphenyl co-treated with 2,3',4,4',5-pentachlorobiphenyl co-treated with 2,2',3',4,4',5-hexachlorobiphenyl co-treated with 2,4,5,2',4',5'-hexachlorobiphenyl co-treated with PCB 180] results in increased expression of HIF1A mRNA (PMID 15808785)
- [2,4,4'-trichlorobiphenyl co-treated with 2,4,5,2',5'-pentachlorobiphenyl co-treated with 2,3',4,4',5-pentachlorobiphenyl co-treated with 2,2',3',4,4',5-hexachlorobiphenyl co-treated with 2,4,5,2',4',5'-hexachlorobiphenyl co-treated with PCB 180] results in increased expression of KDR mRNA (PMID 15808785)
- [2,4,4'-trichlorobiphenyl co-treated with 2,4,5,2',5'-pentachlorobiphenyl co-treated with 2,3',4,4',5-pentachlorobiphenyl co-treated with 2,2',3',4,4',5-hexachlorobiphenyl co-treated with 2,4,5,2',4',5'-hexachlorobiphenyl co-treated with PCB 180] results in increased expression of PTGS2 mRNA (PMID 15808785)
